Proposed scheme for the glucose uptake-promoting effect of DIFs
Dictyostelium: An Important Source of Structural and Functional Diversity in Drug Discovery. Yuzuru Kubohara, et al. Cells. 2019 Jan;8(1):6. PMC6356392, F6

Proposed scheme for the glucose uptake-promoting effect of DIFs. Stimulation with a DIF induces glucose transporter 1 (GLUT1) translocation from intracellular vesicles to the plasma membrane (PM) via a PI3K–Akt-independent pathway, resulting in the promotion of glucose uptake by confluent mammalian cells []; the DIFs activate PI3K and Akt but this is not related to the DIF glucose uptake-promoting activity []. The DIFs also function as mitochondrial uncouplers, promoting oxygen consumption [] and glucose metabolism (glycolysis and subsequent degradation in the tricarboxylic acid (TCA) cycle) [] by mitochondria; this further increases GLUT1 translocation and promotes glucose uptake into the cells. Chemical structure-activity relationship analysis revealed that DIF-1 and DIF-1(3M) are promising lead compounds for the development of anti-diabetes and anti-obesity drugs [,,].
